Organism: Homo sapiens

Regulation collected from pathway and interaction resources:
- Binding partners, no direction known: AP4B1 [HINT, HuRI, IntAct; PMID 32073997, 33961781, 32296183]; AP4E1 [HINT, IntAct; PMID 26496610, 32073997, 33961781]; AP4M1 [HINT, IntAct; PMID 26496610, 32073997, 33961781]

Intercellular roles and location: intracellular, transmembrane

Target: TEPSIN
Identifier: Q96N21
Protein name: AP-4 complex accessory subunit Tepsin